MIBiG BGC0003341: calliterpenone

Organism: Callicarpa americana (NCBI taxon 204211)
Biosynthetic class: terpene, Diterpene
Locus: ON260876, positions 1-2343. Evidence linking the locus to the compound: Gene expression correlated with compound production [doi:10.1038/s41467-023-35845-1]
Annotation: completeness unknown, quality questionable.

Compounds
calliterpenone: C20H32O3, 320.2351 Da; SMILES C[C@]12CCC(=O)C([C@@H]1CC[C@]34[C@@H]2CC[C@@H](C3)[C@](C4)(CO)O)(C)C; bioactivity: Other (tested, not observed); structure evidence: Other (Transient expression) [doi:10.1038/s41467-023-35845-1]; database ids pubchem:12016376

References: doi:10.1038/s41467-023-35845-1, doi:10.1016/j.plaphy.2013.02.011